Regulon: NtrC regulon
Organism: Erwinia amylovora ATCC 49946
Source: RegPrecise 3
Regulator type: Transcription factor
Regulation mode: activator (repressor)
Size: 24 genes in 8 operons
Method: comparative genomics reconstruction; positions are relative to the first gene's start codon
Biological process: Nitrogen assimilation
Effector: Phosphorylated NtrB, signal histidine kinase
Regulator family: Fis
Regulator locus tag: EAM_0030
Regulog: NtrC - Enterobacteriales

Regulated operons:
- ntrB-ntrC. Site: TGCACTAAGTTGGTGCA at -40 (score 5.7). Genes: ntrB (EAM_0031): Nitrogen regulation protein NR(II) (EC 2.7.3.-); ntrC (EAM_0030): Nitrogen regulation protein NR(I), Fis family.
- glnA. Sites: TGCACCAAAATGGTGAC at -288 (score 5.1); AGCACCAGAATGGTGCG at -256 (score 5.3). Genes: glnA (EAM_0032): Glutamine synthetase type I (EC 6.3.1.2).
- astC-astA-astD-astB-astE. Sites: TGCGTCATATTGGTGAG at -370 (score 3.8); TGAGTCATCCTGGTGCA at -357 (score 3.7). Genes: astC (EAM_1606): Succinylornithine transaminase (EC 2.6.1.81); astA (EAM_1607): Arginine N-succinyltransferase (EC 2.3.1.109); astD (EAM_1608): Succinylglutamic semialdehyde dehydrogenase (EC 1.2.1.71); astB (EAM_1609): Succinylarginine dihydrolase (EC 3.5.3.23); astE (EAM_1610): Succinylglutamate desuccinylase (EC 3.5.1.96).
- glnK-amtB. Sites: TGCATCATTTTAGTGCG at -209 (score 4.7); TGAACTATTTTGGTGCA at -189 (score 5.1). Genes: glnK (EAM_1004): nitrogen regulatory protein P-II; amtB (EAM_1005): Ammonium transporter.
- glnH-glnP-glnQ. Site: CACCCCAAAATAGTGCA at -161 (score 4.9). Genes: glnH (EAM_1270): Glutamine ABC transporter, substrate-binding component; glnP (EAM_1269): Glutamine ABC transporter, transmembrane component; glnQ (EAM_1268): Glutamine ABC transporter, ATP-binding component.
- nac. Site: TGCACCATTAACGAGCA at -228 (score 4.3). Genes: nac (EAM_2112): Nitrogen assimilation transcriptional regulator, LysR family.
- EAM_0872-EAM_0873-EAM_0874-EAM_0875-pucG-amaB. Sites: GGCGCCAGTCTGGTGCT at -247 (score 3.7); TGCCCTATTTCGGGGCA at -229 (score 4.3). Genes: EAM_0872: Predicted ABC transporter, substrate-binding component; EAM_0873: Predicted ABC transporter, permease component 1; EAM_0874: Predicted ABC transporter, permease component 2; EAM_0875: Predicted ABC transporter, ATP-binding component; pucG (EAM_0876): Serine--pyruvate aminotransferase (EC 2.6.1.51) / L-alanine:glyoxylate aminotransferase (EC 2.6.1.44); amaB (EAM_0877): N-carbamoyl-L-amino acid hydrolase.
- gltI-gltJ-gltK-gltL. Site: TGCGCTAAATTGGTGCG at -187 (score 5.2). Genes: gltI (EAM_1136): Glutamate-aspartate ABC transporter, substrate-binding component; gltJ (EAM_1135): Glutamate-aspartate ABC transporter, transmembrane component 1; gltK (EAM_1134): Glutamate-aspartate ABC transporter, transmembrane component 2; gltL (EAM_1133): Glutamate-aspartate ABC transporter, ATP-binding component.
